Receptor: Il4ra+Il13ra2
Organism: Mus musculus

Ligands in cell-cell communication lists:
- Il13 (Interleukin-13): listed by CellChatDB v2; IL4 signalling; secreted signaling; KEGG: mmu04060
- Il4 (Interleukin-4): listed by CellChatDB v2; IL4 signalling; secreted signaling; KEGG: mmu04060